# 3-hydroxy-2-methylquinolin-4-one 2,4-dioxygenase
EC 1.13.11.48
Class: Oxidoreductases > Acting on single donors with incorporation of molecular oxygen (oxygenases) > With incorporation of two atoms of oxygen
Systematic name: 3-hydroxy-2-methyl-1H-quinolin-4-one 2,4-dioxygenase (CO-forming)
Also called: (1H)-3-hydroxy-4-oxoquinaldine 2,4-dioxygenase

## Reaction
- 3-hydroxy-2-methyl-1H-quinolin-4-one + O2 = N-acetylanthranilate + CO

## Reactions in KEGG
- 2-Methylquinoline-3,4-diol + Oxygen <=> N-Acetylanthranilate + CO (R05155)
- 3-Hydroxy-2-methyl-1H-quinolin-4-one + Oxygen <=> N-Acetylanthranilate + CO (R05720)

## Substrates
- 3-hydroxy-2-methyl-1H-quinolin-4-one; O2

## Products
- N-acetylanthranilate; CO

## Comment
- Does not contain a metal centre or organic cofactor. Fission of two C-C bonds: 2,4-dioxygenolytic cleavage with concomitant release of carbon monoxide. The enzyme from Arthrobacter sp. can also act on 3-hydroxy-4-oxoquinoline, forming N-formylanthranilate and CO (cf. EC 1.13.11.47, 3-hydroxy-4-oxoquinoline 2,4-dioxygenase), but more slowly.

## Orthologs
- 3-hydroxy-2-methylquinolin-4-one 2,4-dioxygenase (hod, K21821)

## History
- EC 1.13.11.48 created 2001

## References
- Bauer I et al. A novel type of oxygenolytic ring cleavage: 2,4-Oxygenation and decarbonylation of 1H-3-hydroxy-4-oxoquinaldine and 1H-3-hydroxy-4-oxoquinoline. FEMS Microbiol Lett 117:299-304 (1994)
- Bauer I et al. 2,4-dioxygenases catalyzing N-heterocyclic-ring cleavage and formation of carbon monoxide. Purification and some properties of 1H-3-hydroxy-4-oxoquinaldine 2,4-dioxygenase from Arthrobacter sp. Ru61a and comparison with 1H-3-hydroxy-4-oxoquinoline 2,4-dioxygenase from Pseudomonas putida 33/1. Eur J Biochem 240:576-83 (1996) PMID:8856057
- Fischer F et al. Bacterial 2,4-dioxygenases: new members of the alpha/beta hydrolase-fold superfamily of enzymes functionally related to serine hydrolases. J Bacteriol 181:5725-33 (1999) PMID:10482514
